Pathway figure: Schematic depicting B2AR-mediated ERK activation
Paper: Genetic evidence that β-arrestins are dispensable for the initiation of β2-adrenergic receptor signaling to ERK. Morgan O'Hayre, et al. Sci Signal. ;10(484):eaal3395. PMC5751434, F6

Caption: Schematic depicting β2AR-mediated ERK activation. β2AR-mediated ERK activation occurs through Gβγ induction of a signaling cascade that involves SRC, SHC, SOS, RAS, RAF, and MEK. β-arr2 mediates endocytosis of β2AR through clathrin-coated pits (CCPs) and Gα activates adenylate cyclase (ADCY) to generate cAMP, thereby activating PKA. Although PKA is dispensable for the activation of the SRC/SHC/SOS/RAS/RAF/MEK/ERK pathway by β2AR, it will require further investigation to determine if PKA redundantly feeds into this pathway.
